Reaction: U2ga HP + ACP = Octadecanoyl-ACP + UDP-2-hydroxyoctadecanoyl-D-glucosamine
Not balanced or not checked.
Compounds:
- U2ga HP (MNXM13202; biggM:u2ga_HP)
- ACP (MNXM740696; seedM:cpd11493)
- Octadecanoyl-ACP (MNXM162484; seedM:cpd15268)
- UDP-2-hydroxyoctadecanoyl-D-glucosamine (MNXM92707; biggM:u2hga_HP)

The same reaction in each source database:
- ModelSEED: Octadecanoyl-ACP + UDP-2-hydroxyoctadecanoyl-D-glucosamine = ACP + u2ga-HP

Names: U2GAAT2

Source identifiers: ModelSEED rxn10969
MetaNetX MNXR136420
